# FruR regulon

Organism: Bifidobacterium angulatum DSM 20098
Source: RegPrecise 3
Regulator type: Transcription factor
Size: 2 genes in 1 operons
Method: comparative genomics reconstruction; positions are relative to the first gene's start codon

Regulated operons:
- fruR-fruK. Site: TTGTATTAACTGCGTTAATATCT at -75 (score 7.1). Genes: fruR (BIFANG_01659): Transcriptional regulator of fructose utilization, ROK family; fruK (BIFANG_01660): Fructokinase (EC 2.7.1.4).

Biological process: Fructose utilization
Regulator family: ROK
Regulator locus tag: BIFANG_01659
Regulog: FruR - Bifidobacteriaceae
